Curated chemical-gene interactions, Comparative Toxicogenomics Database
Organism: Mus musculus

The compound results in increased expression of protein:
- Hmox1 (PMID 23942037)

Compound: 2'-hydroxychalcone (MeSH C013031)
